One subsystem of OptFlux repository model iCAC490, a genome-scale metabolic model of Clostridium acetobutylicum ATCC 824: 1 reaction and 1 gene.

1. S-adenosylmethioninamine:spermidine 3-aminopropyltransferase, EC 2.5.1.16, 2.5.1.22
   Spermidine + S-Adenosylmethioninamine <=> 1.03 H+ + 5'-Methylthioadenosine + Spermine  (cytoplasm)
   Genes: Unassigned

Subsystem: B-alanine metabolism